Reaction: ethanol + Glutarylhydroxamate = diethyl glutarate + hydroxylamine
Not balanced or not checked.
Compounds:
- ethanol (MNXM1108092; chebi:16236), C2H6O, charge 0, SMILES CCO
- Glutarylhydroxamate (MNXM163398; sabiorkM:25075)
- diethyl glutarate (MNXM155330; chebi:87319), C9H16O4, charge 0, SMILES CCOC(=O)CCCC(=O)OCC
- hydroxylamine (MNXM730229; chebi:15429), H3NO, charge 0, SMILES [H]ON([H])[H]

The same reaction in each source database:
- SABIO-RK: Hydroxylamine + Ethyl glutarate = Ethanol + Glutarylhydroxamate

Names: omega-amidase
EC numbers: 3.5.1.3 (omega-amidase)
Source identifiers: SABIO-RK 10259
MetaNetX MNXR129566
